Automatic matches of the figure's words to Homo sapiens gene names (unchecked): EGFR, PTEN, FAS, MTOR

Caption: Model demonstrating the specific apoptotic effect of SREBP-1 and FAS inhibition on GBM cells bearing EGFRvIII. (A) In cells with little EGFR and intact PTEN, the demand for lipogenesis is modest and is balanced by low levels of SREBP-1 pathway activation. (B) In GBM cells with abundant EGFR and PTEN loss, the SREBP-1-ACC-FAS pathway is upregulated to meet the demand for increased fatty acid synthesis for membrane biogenesis of rapidly dividing cancer cells. (C) The SREBP-1 pathway becomes essential for survival in GBM cells bearing EGFRvIII. Targeting SREBP-1 or FAS is therefore lethal to EGFRvIII-bearing GBM cells.
Paper: EGFR Signaling Through an Akt-SREBP-1-Dependent, Rapamycin-Resistant Pathway Sensitizes Glioblastomas to Anti-Lipogenic Therapy. Deliang Guo, et al. Sci Signal. ;2(101):ra82-ra82. PMC2978002, F7
Pathway figure: Model demonstrating the specific apoptotic effect of SREBP-1 and FAS inhibition on GBM cells bearing EGFRvIII
